Pentose phosphate pathway in Shewanella pealeana (strain ATCC 700345 / ANG-SQ1)

Class: Carbohydrate degradation

Sub-pathway: D-ribose 5-phosphate from D-ribulose 5-phosphate (non-oxidative stage)
Step 1 of 1: Ribose-5-phosphate isomerase A, gene rpiA (Spea_0816), UniProt A8H0Q6, EC 5.3.1.6
  aldehydo-D-ribose 5-phosphate = D-ribulose 5-phosphate [RHEA:14657]
  Evidence for the pathway: by sequence model

Sub-pathway: D-glyceraldehyde 3-phosphate and beta-D-fructose 6-phosphate from D-ribose 5-phosphate and D-xylulose 5-phosphate (non-oxidative stage)
Step 2 of 3: Transaldolase, gene tal (Spea_1074), UniProt A8H1G4, EC 2.2.1.2
  D-sedoheptulose 7-phosphate + D-glyceraldehyde 3-phosphate = D-erythrose 4-phosphate + beta-D-fructose 6-phosphate [RHEA:17053]
  Location: Cytoplasm
  Evidence for the pathway: by sequence model
